MNXR162316: Peptide pqqA ligase glutamate tyrosine ligase

Reaction: Peptide pqqA from Pseudomonas putida MWTKPAYTDLRIGFEVTMYFANR = Peptide pqqA from pseudomonas cycled
Not balanced or not checked.
Compounds:
- Peptide pqqA from Pseudomonas putida MWTKPAYTDLRIGFEVTMYFANR (MNXM1094032; biggM:pqqA_kt)
- Peptide pqqA from pseudomonas cycled (MNXM1094033; biggM:pqqAc_kt)

The same reaction in each source database:
- BiGG PQQAC (Peptide pqqA ligase glutamate tyrosine ligase): 2 H+ + Peptide pqqA from pseudomonas cycled = Peptide pqqA from Pseudomonas putida  MWTKPAYTDLRIGFEVTMYFANR
